Ammonia exchange in an organism that the file does not name
Subsystem of OptFlux repository model iAK692, a genome-scale metabolic model of an organism that the file does not name. It holds 2 reactions.

reaction | equation | compartment | EC | gene rule | PMID
Ammonia transport via diffusion (extracellular to periplasm) | NH4+ [cytosol] ⇌ NH4+ [extra_organism] | several | - | - | - Closed in the default model.
Boundary reactions, extra_organism, closed by default: NH4+.